Biosynthetic pathway of pABA from glucose
Combinatorial engineering pinpoints shikimate pathway bottlenecks in para-aminobenzoic acid production in Pseudomonas putida. Marco A Campos-Magaña, et al. J Biol Eng. 2025;19(NA). PMC12487284, F1

Biosynthetic pathway of pABA from glucose. Simplified map of the metabolic pathway for the production of pABA, which is derived from metabolites produced via glycolysis, pentose phosphate pathway, and the shikimate pathway. PP pathway: Pentose Phosphate pathway; E4P, erythrose 4-phosphate; PEP, phosphoenolpyruvate; Pi, phosphate; DAHP, 3-deoxy-D-arabino-heptulosonate 7-phosphate; DHQ, 3-dehydroquinate; DHS, 3-dehydroshikimate; SHK, shikimate; S3P, shikimate 3-phosphate; EPSP, 5-enoylpyruvoyl-shikimate 3-phophate; CHO, chorismate; 4A4DC, 4-amino-4-deoxychorismate; pABA, p-aminobenzoic acid. AroF/G/H, 3-deoxyarabinoheptulosonate synthase; AroB, 3-dehydroquinate synthase; AroQ, 3-dehydroquinate dehydratase; AroE, quinate/shikimate dehydrogenase; AroK, shikimate kinase; AroA, 3-phosphoshikimate 1carboxylvinyl transferase; AroC, chorismate synthase; PabAB, aminobenzoate synthase; pabC, 4amino-4-deoxychorismate lyase. Enzymes subject to feed-back regulation are marked with *3,10
